Cobyrinate c-monamide (cpd20971) in ModelSEED biochemistry

formula C45H56CoN5O13, charge -3, mass 938.0; SMILES C/C1=C2/[NH+]=C(/C=C3\[NH+]=C(/C(C)=C4/[C@@H](CCC(=O)[O-])[C@](C)(CC(=O)[O-])[C@](C)([C@@H]5N=C1[C@](C)(CCC(=O)[O-])[C@H]5CC(=O)[O-])[N]4[Co+])[C@@](C)(CC(N)=O)[C@@H]3CCC(=O)[O-])C(C)(C)[C@@H]2CCC(=O)[O-]; InChIKey JMTYDCGFVLFUMO-OKJGWHJPSA-J

Synonyms: Cobyrinic acid c-monoamide

KEGG C19724

Formed in:
- H2O + ATP + L-Glutamine + Cobyrinate <=> ADP + Phosphate + L-Glutamate + H+ + Cobyrinate c-monamide (rxn16440, EC 6.3.5.11)
Consumed in:
- H2O + ATP + L-Glutamine + Cobyrinate c-monamide <=> ADP + Phosphate + L-Glutamate + 2 H+ + Cob(II)yrinate diamide (rxn16441, EC 6.3.5.11)